Text mining of the figure suggests these Homo sapiens genes: SSTR4, GLRB, PTGER4, FPR2, LPAR4, C3, GABRA2, CCKBR, TAC4, HCRTR2, CGA, GABRR3, MC3R, THRB, CHRM4, GZMA, GRM4, DRD5, SST, GPR50, PENK, SSTR1, ADM, EDNRA, P2RY10, ADRB2, PRLH, CHRNB3, GLRA2, SCT, P2RX2, RXFP4, HTR2A, GHRHR, GABRQ, P2RY2, CYSLTR2, ADORA2A, FPR3, UCN2, EDN3, CALCR, CHRNG, GHRL, DRD2, VIP, CCKAR, EDN1, TRHR, MC4R, CNR2, CHRNE, INSL3, CHRNA10, P2RX3, GPR35, F2RL3, TACR3, SSTR5, PMCH, PRLR, GRIN2D, GRIA4, GABRG2, ADRA2B, P2RX5, NPW, AGT, LTB4R, F2RL1, GPR156, NMBR, HTR2C, PTGIR, CHRNB4, GIPR, P2RX4, SCTR, GLP2R, GLRA3, GABRD, APLN, CHRM3, RLN3, UCN3, GCG, GABBR2, GCGR, GCK, HTR2B, NR3C1, GHR, TBXA2R, TAC3, RLN2, GRID2, LEP, PRLHR, GRIA2, HTR6, CHRNA2, CHRNA6, CHRNA3

Caption: Differential networks on Neuroactive ligand-receptor interaction between Luminal-infiltrated and Basal-Squamous.The nodes represents the gene on the pathway, and the edge is the regulatory differences between the two subtypes
Paper: Gene regulatory networks analysis of muscle-invasive bladder cancer subtypes using differential graphical model. Yongqing Zhang, et al. BMC Genomics. 2021;22(Suppl 1):863. PMC8638098, F6
Pathway figure: Gene regulatory networks analysis of muscle-invasive bladder cancer subtypes using differential graphical model
